(1R,2R,4R)-Dihydrocarveol
KEGG compound C11396
Also called: (-)-Dihydrocarveol

Properties
* Formula: C10H18O
* Exact mass: 154.1358
* Mol weight: 154.25

Reactions
* (1R,2R,4R)-Dihydrocarveol + NAD+ <=> (1R,4R)-Dihydrocarvone + NADH + H+ (R06376, EC 1.1.1.296)

Pathways
* Limonene and pinene degradation (map00903)

Classification
* Lipids > PR  Prenol lipids > PR01 Isoprenoids > PR0102 C10 isoprenoids (monoterpenes) > PR010209 Menthane monoterpenoids
* Phytochemical compounds > Terpenoids > Monoterpenoids (C10) > Cyclic monoterpenes

Cross-references
* CAS: 20549-47-7
* PubChem: 13570
* ChEBI: 149
* LIPIDMAPS: LMPR0102090031
* KNApSAcK: C00010937
* NIKKAJI: J15.351F
